Mapk3 (mitogen-activated protein kinase 3)
Cricetulus griseus, PhosphoSitePlus kinase-substrate dataset

Notation: residue and position, then seven residues on each side, with modifiable residues in lower case

Substrates (1):
- Cad (carbamoyl-phosphate synthetase 2, aspartate transcarbamylase, and dihydroorotase): T456 KVYFLPItPHYVTQV (in vivo, rat kinase)
